Organism: Pediococcus pentosaceus ATCC 25745
Source: RegPrecise 3
Regulator type: RNA regulatory element
Size: 2 genes in 1 operons
Method: comparative genomics reconstruction; positions are relative to the first gene's start codon

Regulated operons:
- glyQ-glyS. Element: ATAGAGGACAGTGAA... at -228 (score 55.7). Genes: glyQ (PEPE_1102): Glycyl-tRNA synthetase alpha chain (EC 6.1.1.14); glyS (PEPE_1101): Glycyl-tRNA synthetase beta chain (EC 6.1.1.14).

Regulon: T-box(Gly) regulon
Biological process: Amino acid metabolism
Effector: Gly-tRNA
Regulator family: RF00230
Regulog: T-box(Gly) - Lactobacillaceae
